Reactions and enzymes of one metabolic pathway
1. a primary alcohol + NAD+ = an aldehyde + NADH + H+
   enzyme: alcohol dehydrogenase (EC 1.1.1.1) [Homo sapiens ADH1A, ADH1B, ADH1C, ADH6, ADH7, ADH5; Mus musculus Adh1, Adh7, Adh5; Saccharomyces cerevisiae S288C ADH1, ADH2, ADH3, ADH4, ADH5, SFA1; Escherichia coli K-12 yiaY, adhE, adhP, eutG, frmA; Arabidopsis thaliana ADH1, At1g22430, At1g22440, At1g32780, At1g64710, At4g22110, At5g24760, At5g42250, ADH2]; L-threonine 3-dehydrogenase (EC 1.1.1.103) [Mus musculus Tdh; Escherichia coli K-12 yiaY, tdh; Bacillus subtilis subsp. subtilis str. 168 tdh]; D-arabinitol 4-dehydrogenase (EC 1.1.1.11); L-iditol 2-dehydrogenase (EC 1.1.1.14) [Homo sapiens SORD; Mus musculus Sord; Bacillus subtilis subsp. subtilis str. 168 gutB]; mannitol-1-phosphate 5-dehydrogenase (EC 1.1.1.17) [Escherichia coli K-12 mtlD; Bacillus subtilis subsp. subtilis str. 168 mtlD]; carbonyl reductase (NADPH) (EC 1.1.1.184) [Homo sapiens CBR1, CBR3, DHRS4; Mus musculus Cbr1, Cbr2, Cbr3, Dhrs4]; long-chain-alcohol dehydrogenase (EC 1.1.1.192); alcohol dehydrogenase (NADP+) (EC 1.1.1.2) [Homo sapiens AKR1A1, AKR7A3; Mus musculus Akr1a1; Saccharomyces cerevisiae S288C ADH6, ADH7, YPR1; Escherichia coli K-12 ahr, dkgA, dkgB, gpr, yahK, yeaE, yqhD]; 1,3-propanediol dehydrogenase (EC 1.1.1.202); aldose reductase (EC 1.1.1.21) [Homo sapiens AKR1B1; Mus musculus Akr1b7, Akr1b8, Akr1b1; Saccharomyces cerevisiae S288C GRE3]; methanol dehydrogenase (EC 1.1.1.244); cyclohexanol dehydrogenase (EC 1.1.1.245); 3-methylbutanal reductase (EC 1.1.1.265) [Saccharomyces cerevisiae S288C GRE2]; S-(hydroxymethyl)glutathione dehydrogenase (EC 1.1.1.284) [Homo sapiens ADH5; Mus musculus Adh5; Saccharomyces cerevisiae S288C SFA1; Escherichia coli K-12 frmA; Arabidopsis thaliana ADH2]; S-(hydroxymethyl)mycothiol dehydrogenase (EC 1.1.1.306); (R,R)-butanediol dehydrogenase (EC 1.1.1.4) [Homo sapiens SORD; Saccharomyces cerevisiae S288C BDH1; Bacillus subtilis subsp. subtilis str. 168 bdhA]; D-xylose reductase (NADPH) (EC 1.1.1.431) [Saccharomyces cerevisiae S288C GRE3]; glycerol dehydrogenase (EC 1.1.1.6) [Escherichia coli K-12 gldA]; alcohol dehydrogenase [NAD(P)+] (EC 1.1.1.71) [Homo sapiens CBR1; Mus musculus Cbr1]; octanol dehydrogenase (EC 1.1.1.73); lactaldehyde reductase (EC 1.1.1.77) [Escherichia coli K-12 fucO]; methylglyoxal reductase (NADH) (EC 1.1.1.78) [Saccharomyces cerevisiae S288C ADH1]; isopropanol dehydrogenase (NADP+) (EC 1.1.1.80); (R)-specific secondary alcohol dehydrogenase (NADH) (EC 1.1.1.B4)
   note: general reaction   NADP+ (ec 1.1.1.71, see R00625); NADP+ (ec 1.1.1.71, see R00746); natural substrates
   ids: KEGG R00623,R00754,R07326; MetaCyc ALCOHOL-DEHYDROG-GENERIC-RXN,ALCOHOL-DEHYDROG-RXN,ALCOHOL-DEHYDROGENASE-NADP+-RXN_WOP; SABIO-RK 597; BRENDA BR29164,BS139564,BS405084
2. acetyl-CoA + formate = CoA + pyruvate
   enzyme: formate C-acetyltransferase (EC 2.3.1.54) [Escherichia coli K-12 pflB, tdcE]
   note: natural substrates
   ids: KEGG R00212; MetaCyc PYRUVFORMLY-RXN; SABIO-RK 146; BRENDA BR44056
3. pyruvic acid = acetaldehyde + CO2
   enzyme: pyruvate decarboxylase (EC 4.1.1.1) [Arabidopsis thaliana PDC1, PDC2, PDC3, PDC4]; benzoylformate decarboxylase (EC 4.1.1.7); branched-chain-2-oxoacid decarboxylase (EC 4.1.1.72) [Saccharomyces cerevisiae S288C ARO10, PDC1, PDC5, PDC6, THI3]; indolepyruvate decarboxylase (EC 4.1.1.74) [Saccharomyces cerevisiae S288C ARO10, PDC1, PDC5, PDC6]; phosphonopyruvate decarboxylase (EC 4.1.1.82)
   note: TPP-dependent enzymatic reaction (see R00014+R00755); natural substrates
   ids: KEGG R00224; MetaCyc RXN-6161; SABIO-RK 596; BRENDA BS1601
4. acetaldehyde + CoA + NAD+ = acetyl-CoA + NADH + H+
   enzyme: acetaldehyde dehydrogenase (acetylating) (EC 1.2.1.10) [Escherichia coli K-12 mhpF, adhE, eutE]; hexadecanal dehydrogenase (acylating) (EC 1.2.1.42); butanal dehydrogenase (EC 1.2.1.57); propanal dehydrogenase (CoA-propanoylating) (EC 1.2.1.87)
   note: natural substrates
   ids: KEGG R00228; MetaCyc ACETALD-DEHYDROG-RXN; SABIO-RK 163; BRENDA BR36771
Gene names in square brackets are Swiss-Prot proteins with that EC number.

Pathway: ethanol fermentation (BRENDA pathway; reactions matched in BKMS-react)